Organism: Homo sapiens
Category: Metabolite Pathway / Metabolic

## Description
Metabolites of Lofexidine are predicted with biotransformer.

## Proteins
Cytochrome P450 3A4 (CYP3A4, P08684)

## Compounds and other labels in the diagram
Liver; Lofexidine

## References
PMID 35536252, PMID 11181494, PMID 3460094, PMID 3267210

Pathway: Lofexidine Predicted Metabolism Pathway (SMP0174540)